# 11beta-hydroxyandrost-4-ene-3,17-dione:NADP+ 11-oxidoreductase
KEGG reaction R04758

Equation
11beta-Hydroxyandrost-4-ene-3,17-dione + NADP+ <=> Adrenosterone + NADPH + H+

Compounds
  NADPH (C00005, C21H30N7O17P3)
  NADP+ (C00006, C21H29N7O17P3)
  H+ (C00080, H)
  11beta-Hydroxyandrost-4-ene-3,17-dione (C05284, C19H26O3)
  Adrenosterone (C05285, C19H24O3)

Substrate-product pairs
  NADPH / NADP+ (RC00001)
  11beta-Hydroxyandrost-4-ene-3,17-dione / Adrenosterone (RC00154)

Pathways
  Steroid hormone biosynthesis (map00140)
  Metabolic pathways (map01100)

Enzymes
  11beta-hydroxysteroid dehydrogenase (EC 1.1.1.146)

Orthologs
  corticosteroid 11-beta-dehydrogenase isozyme 1 (HSD11B1, K15680): human HSD11B1, HSD11B1L
